# 2-Phenylpropyl acetate
KEGG compound C17665

Properties:
* Formula: C11H14O2
* Exact mass: 178.0994
* Mol weight: 178.2277

Cross-references:
* CAS: 10402-52-5
* PubChem: 96024008
* ChEBI: 81259
* NIKKAJI: J34.547D
